Pathway figure: Cullin‐3 (CUL3) and KCTD10 regulate cell proliferation in SKBR‐3 cells
Paper: Cullin‐3/KCTD10 E3 complex is essential for Rac1 activation through RhoB degradation in human epidermal growth factor receptor 2‐positive breast cancer cells. Akari Murakami, et al. Cancer Sci. 2019 Feb;110(2):650-661. PMC6361568, F7
Automatic matches of the figure's words to Homo sapiens gene names (unchecked): EGF, RAC1, EGFR, RHOB, CUL3, KCTD10

Caption: Cullin‐3 (CUL3) and KCTD10 regulate cell proliferation in SKBR‐3 cells. A, SKBR‐3 cells were treated with indicated siRNA for CUL3, KCTD10, human epidermal growth factor receptor 2 (HER2) or Rac1 for 48 h. Trypsinized cells (total 0.5 × 105 cells) were then replated and treated with the same siRNA 24 h after replating in the presence of epidermal growth factor (EGF; 100 ng/mL). Cell number was counted every 24 h after replating. Data are mean ± SEM from three independent experiments. ***P < .001. B, Scheme of the present study. CUL3/KCTD10 E3 complex constitutively ubiquitinates RhoB leading to its degradation. Low level of RhoB enables activation of Rac1 by stimulation through the EGF/EGFR/HER2 signaling pathway in HER2‐positive breast cancer cells. In CUL3 or KCTD10 knockdown cells, accumulated RhoB impairs Rac1 trafficking from endosomes to the plasma membrane, resulting in the inhibition of Rac1‐dependent dorsal membrane ruffle formation and cell proliferation
